GUCY2C (Homo sapiens): relations recorded in HumanCyc
These relations were computed from reaction records, so a cited paper may support only one of the underlying steps.

GUCY2C catalyses a step that follows the step catalysed by NME1 [PMID 1352257, 7601467, 7761400, 7777544, 7954658, 8838319 and 9 more]; NME2 [PMID 1352257, 7601467, 7761400, 7777544, 7954658, 8838319 and 9 more]; NME2P1; NME3 [PMID 1352257, 7601467, 7761400, 7777544, 7954658, 8838319 and 8 more]; NME4 [PMID 9098850]; NME5; NME6 [PMID 1352257, 7601467, 7761400, 7777544, 7954658, 8838319 and 8 more]; NME7.
GUCY2C catalyses a step that precedes the step catalysed by PDE10A [PMID 1352257, 7601467, 7761400, 7777544, 7954658, 8786098 and 24 more]; PDE11A [PMID 1352257, 7601467, 7761400, 7777544, 7954658, 8786098 and 24 more]; PDE6A [PMID 1352257, 7601467, 7761400, 7777544, 7954658, 8786098 and 24 more]; PDE6C [PMID 1352257, 7601467, 7761400, 7777544, 7954658, 8786098 and 24 more]; PDE9A.
GUCY2C controls consumption of GTP(4-) [PMID 1352257, 7601467, 7761400, 7777544, 7954658, 8838319 and 8 more].
GUCY2C controls production of 3',5'-cyclic GMP(1-) [PMID 1352257, 7601467, 7761400, 7777544, 7954658, 8838319 and 8 more].